Organism: Bos taurus
Type: enzyme
General function: Cell wall/membrane/envelope biogenesis

## Associated metabolites
Sucrose; Hyaluronic acid; Hyaluronan

Protein: Aggrecan (UniProt Q6XL67, BMDBP02073)